Drug: Nepicastat hydrochloride (USAN)
KEGG drug D03787
Also called: Nepicastat hydrochloride monohydrate

[Properties]
  Formula: C14H15F2N3S. HCl. H2O
  Exact mass: 349.0827
  Mol weight: 349.83

[Efficacy]
  Cardiotonic, Dopamine beta-hydroxylase inhibitor

[Targets]
  DBH

[Class]
  Cardiovascular agent
  DG01617  Catecholamine synthesis inhibitors

[Classification]
  Drug groups > Cardiovascular agent > DG01617  Catecholamine synthesis inhibitors
  Target-based classification of drugs > Enzymes > Oxidoreductases (EC1) > Other monooxygenases > DBH

[Comment]
  Treatment of congestive heart failure

[Cross-references]
  CAS: 177645-08-8
  PubChem: 17397875
  LigandBox: D03787
